MNXR170923: reaction in the MetaNetX namespace

Reaction: reduced [NADH--hemoprotein reductase] + O2 + guaethol = oxidized [NADH--hemoprotein reductase] + catechol + acetaldehyde + H2O
Not balanced or not checked.
Compounds:
- reduced [NADH--hemoprotein reductase] (MNXM1090992; rheaG:14893)
- O2 (MNXM735438; chebi:15379), O2, charge 0, SMILES O=O
- guaethol (MNXM746520; chebi:141701), C8H10O2, charge 0, SMILES CCOC1=CC=CC=C1O
- oxidized [NADH--hemoprotein reductase] (MNXM1090993; rheaG:14894)
- catechol (MNXM731896; chebi:18135), C6H6O2, charge 0, SMILES OC1=CC=CC=C1O
- acetaldehyde (MNXM75; chebi:15343), C2H4O, charge 0, SMILES CC=O
- H2O (WATER; mnx:WATER), H2O, charge 0, SMILES [H]O[H]

The same reaction in each source database:
- Rhea 57436: guaethol + reduced [NADH--hemoprotein reductase] + O2 = oxidized [NADH--hemoprotein reductase] + catechol + acetaldehyde + H2O + H(+)
